MNXR162777: reaction in the MetaNetX namespace

Reaction: Holo[acp] + Stearoyl-CoA = Stearoyl-Acp + CoA
Not balanced or not checked.
Compounds:
- Holo[acp] (MNXM1093092; biggM:hacp)
- Stearoyl-CoA (MNXM1094143; biggM:srcoa)
- Stearoyl-Acp (MNXM1094142; biggM:sracp)
- CoA (MNXM727276; chebi:57287), C21H32N7O16P3S, charge -4, SMILES CC(C)(COP(=O)([O-])OP(=O)([O-])OC[C@H]1O[C@@H](N2C=NC3=C2N=CN=C3N)[C@H](O)[C@@H]1OP(=O)([O-])[O-])[C@@H](O)C(=O)NCCC(=O)NCCS

The same reaction in each source database:
- BiGG SRCOAH: Holo[acp] + Stearoyl-CoA = Coenzyme A + Stearoyl-Acp
